TAF4B (Homo sapiens): relations recorded in Comparative Toxicogenomics Database
Pathway Commons computed the links between genes from records about chemicals. Many just mean that two genes share a chemical or a treatment in the cited papers.

TAF4B has its expression controlled by NOG [PMID 27188386].
TAF4B has its state changed by AQP7 [PMID 11972053, 32406909]; AQP9 [PMID 11972053, 19341753, 32406909]; AS3MT [PMID 28537708, 32406909]; CTSL [PMID 23968587, 32406909]; GSTO1 [PMID 16930657, 32406909]; PNP [PMID 12928150, 19248796, 32406909]; SLCO1B1 [PMID 16479312, 32406909].
TAF4B is affected by 17beta-estradiol [PMID 23019147, 31614463]; 4-(ethoxymethylene)-2-phenyloxazol-5-one [PMID 23999411]; FR900359 [PMID 37730182]; N(alpha)-methyl-L-tryptophan [PMID 31054353]; S-(1,2-dichlorovinyl)-L-cysteine [PMID 35811015]; all-trans-retinoic acid [PMID 21934132, 33167477]; aristolochic acid A [PMID 33212167]; arsenite(3-) [PMID 32406909]; benzo[a]pyrene [PMID 22316170, 27901495]; bisphenol A [PMID 31601247]; carbamazepine [PMID 25979313]; cetrorelix [PMID 18160741]; cisplatin [PMID 27392435, 27594783]; crocidolite asbestos [PMID 29523930]; cyclosporin A [PMID 25562108]; desogestrel [PMID 18160741]; dorsomorphin [PMID 27188386]; fulvestrant [PMID 31601247]; lipopolysaccharide [PMID 35811015]; methotrexate [PMID 24657277]; methylarsonous acid [PMID 23487506]; methylisothiazolinone [PMID 31629900]; methylmercury chloride [PMID 23179753, 27188386]; phenylmercury acetate [PMID 26272509, 27188386]; potassium chromate [PMID 22714537].
TAF4B is affected by protein kinase inhibitor [PMID 28003376]; sunitinib [PMID 31533062]; testosterone enanthate [PMID 18160741]; trichostatin A [PMID 24935251]; valproic acid [PMID 23179753].
TAF4B is in a complex with G3BP1.